# ilvBHC-leuABCD

Organism: Bacillus subtilis 168
Source: DBTBS 4.1

Genes
Genes Synonyms Direction Genome position Function COG ID
ilvB
- 2895248..2896972 COG0028EH
ilvH ilvN - 2894733..2895251 COG0440E
ilvC
- 2893681..2894709 COG0059EH
leuA
- 2892138..2893694 COG0119E
leuB leuC - 2891020..2892117 COG0473CE
leuC
- 2889552..2890970 COG0065E
leuD
- 2888940..2889539 COG0066E

Operon evidence: Northern blotting (8.5 kb transcript)
Reference: Grandoni JA, et al. (1992), Grandoni JA, et al. (1993), Mader U, et al. (2004)
Comments: RNA processing leads to a 5.8 kb ilvC-leuABCD transcript. Runoff transcription, primer extension, promoter deletions, reporter gene fusions, and site-directed mutagenesis showed that readthrough occurs at the terminator in the ilvB promoter when uncharged tRNA-Leu binds to the T-box sequence motif in the nascent tRNA transcript. The tRNA anticodon binds to the CUC codon in the sequence GAACUCGCC in the ilvB leader mRNA. The stem-loop structure in the 5' region of leuA may be a readthrough terminator or a mRNA cleavage site, leading to a monocistronic 1.2 kb ilvC transcript. The second stem-loop shown downstream of leuA is an alternative secondary structure in this region that is followed by a T-stretch, suggesting a readthrough terminator.

Promoters

Binding factor Regulation Location Absolute position Binding seq.(cis-element) Experimental evidence
CcpA Positive -106:-53 2897507..2897560 TGTACCAATAATGAAAGCGTATACAATATAGATTGATTAATCAAAATTGTCTAA Tojo S, et al. (2005): FT
Shivers RP, et al. (2005): FT
CodY Negative -199:+1 2897454..2897653 TCTTCCATGTTTATATAAAATTAAATAATTCTGGTGTATTCTTGATAGATTAATAAAAAAATTATAAAAACTTTTAACATTTGCAATTCCTTTTGTACCAATAATGAAAGCGTATACAATATAGATTGATTAATCAAAATTGTCTAATAATTTTAAAAAATGCTGTTGACACTGCGTCCAAAGCGGCGTAATATGAGTTC Molle V, et al. (2003): CH RG GS
Mader U, et al. (2004): NB
Shivers RP, et al. (2004): FT
SigA Promoter -45:+19 2897436..2897499 AAAAAATGCTGTTGACACTGCGTCCAAAGCGGCGTAATATGAGTTCAACAAAAGATAAATGCAA Grandoni JA, et al. (1992): PE SDM RG
TnrA Negative -210:-193 2897632..2897681 CATATACGAACCATATCGTGTTATAAAATCTTCCATGTTTATATAAAATT Tojo S, et al. (2004): FT
TrnS-Leu2 Positive ND 2897120..2897138 AAACAAGGGTGGTACCGCG Grandoni JA, et al. (1993): DP RG PE SDM, in-vitro transcription
Garrity DB & Zahler SA (1994): DB RG

Terminator

Terminator sequence Absolute position Position from stop codon Free energy [kcal/mol] Downstream of
TTTTCGCCCCTTTTAGCTATCGCAGTTACTGCGCGGCTGATTGTGGGCGGAAGGGCTTTTTTTATTGAATA
       >>>>>>>>>>>>>>>>>>>>>>>    <<<<<<<<<<<<<<<<<<<<<
2897053..2897100
-1852..-1805
-20.0
ilvB
CATCATTGAAGCGGGATTTCCCGCTTCGTCCCGAGGTGACTTTTTAGCTGTTCAGGA
      >>>>>>>>>    <<<<<<<<<
2893548..2893569
-1431..-1410
-16.0
leuA
TTTCCCGCTTCGTCCCGAGGTGACTTTTTAGCTGTTCAG
     >>>>>>>   <<<<<<<
2893538..2893554
-1416..-1400
-9.1
leuA
AAAAAGCGGCCGGTATTTGTCCGGCGGCTTTTTTTGCCTGGTG
     >>>>>>>>>    <<<<<<<<<<
2888913..2888935
5..27
-13.5
leuD
